NAD(+) biosynthesis in Clostridium perfringens (strain SM101 / Type A)

Class: Cofactor biosynthesis

Sub-pathway: deamido-NAD(+) from nicotinate D-ribonucleotide
Step 1 of 1: Probable nicotinate-nucleotide adenylyltransferase, gene nadD (CPR_2092), UniProt Q0SR56, EC 2.7.7.18
  nicotinate beta-D-ribonucleotide + ATP + H(+) = deamido-NAD(+) + diphosphate [RHEA:22860]
  Function: Catalyzes the reversible adenylation of nicotinate mononucleotide (NaMN) to nicotinic acid adenine dinucleotide (NaAD).
  Evidence for the pathway: by sequence model

Sub-pathway: quinolinate from iminoaspartate
Step 1 of 1: Quinolinate synthase, gene nadA (CPR_0376), UniProt Q0SVZ5, EC 2.5.1.72
  iminosuccinate + dihydroxyacetone phosphate => quinolinate + phosphate + 2 H2O + H(+) [RHEA:25888]
  Cofactors: [4Fe-4S] cluster
  Location: Cytoplasm
  Evidence for the pathway: by sequence model
